A glycan

## Properties
* Mass: 1297.1 (Cer)
* Composition: (Gal)7 (Glc)1 (Cer)1

The glycan described above: (Gal)7 (Glc)1 (Cer)1
KEGG glycan G04799

## Cross-references
* CCSD
* GlyTouCan: G60800QP
* JCGGDB: JCGG-STR000235
